CYB5R1
Organism: Homo sapiens
Identifier: Q9UHQ9
Protein name: NADH-cytochrome b5 reductase 1

Regulation collected from pathway and interaction resources:
1. AR (Androgen receptor) regulates transcription of CYB5R1 [HTRIdb; PMID 20610535]
2. FOXP3 (Forkhead box protein P3) regulates transcription of CYB5R1 [HTRIdb; PMID 20554955]
3. Binding partners, no direction known: CYCS [HPRD, SPIKE; PMID 9760250, 16713569]; UBQLN4 [HPRD, SPIKE; PMID 16713569]

Intercellular roles and location: intracellular, transmembrane